Organism: Mycoplasma genitalium G37
Source: MgenCyc 16.0

The pathway described above is: (deoxy)ribose phosphate degradation

Identifier: DRIBOPMET_PWY
Pathway class: Pathway
